Alpha-humulene synthase asR6 (gene ASR6, UniProt A0A2U8U2L5, HMDBP12641); also called Xenovulene A biosynthesis cluster protein R6

Organism: Sarocladium sp. 'schorii'
EC: 4.2.3.104
Specific function: Alpha-humulene synthase; part of the gene cluster that mediates the biosynthesis of xenovulene A, an unusual meroterpenoid that has potent inhibitory effects on the human gamma-aminobutyrate A (GABAA) benzodiazepine receptor (PubMed:29773797). The first step of xenovulene A biosynthesis is the biosynthesis of 3-methylorcinaldehyde performed by the non-reducing polyketide synthase aspks1 (PubMed:17912413, PubMed:29773797, PubMed:20552126). The salicylate hydroxylase asL1 then catalyzes the oxidative dearomatization of 3-methylorcinaldehyde to yield a dearomatized hydroxycyclohexadione (PubMed:29773797). The 2-oxoglutarate-dependent dioxygenase asL3 further catalyzes the oxidative ring expansion to provide the first tropolone metabolite (PubMed:29773797). The cytochrome P450 monooxygenase asR2 allows the synthesis of tropolone hemiacetal (PubMed:29773797). In parallel, a previously unrecognised class of terpene cyclase, asR6, produces alpha-humulene from farnesylpyrophosphate (FPP) (PubMed:29773797). The putative Diels-Alderase asR5 probably catalyzes the formation of the tropolone-humulene skeleton by linking humulene and the polyketide moiety (PubMed:29773797). Oxidative-ring contractions catalyzed by asL4 and asL6 then processively remove carbon atoms from the polyketide to yield xenovulene A (PubMed:29773797).

Associated metabolites
Benzodiazepine; Hemiacetal; Tropolone

Pathways
terpenoid biosynthesis

Gene Ontology
Biological process: terpenoid biosynthetic process
Molecular function: alpha-humulene synthase activity

References
PMID 17912413, PMID 29773797, PMID 9262310, PMID 20552126